BCAR3: innate immunity interactions
Curated in InnateDB. Organism: Homo sapiens.

- APP interacts with BCAR3 (physical association). protein array, PMID 21832049